Relations of Homo sapiens LINC01441 in Comparative Toxicogenomics Database, through Pathway Commons
Gene-to-gene relations here were derived automatically, often by joining two papers through a shared chemical. They need not mean that one gene acts on the other.

LINC01441 has its state changed by AQP7 [PMID 11972053, 32406909]; AQP9 [PMID 11972053, 19341753, 32406909]; AS3MT [PMID 28537708, 32406909]; CTSL [PMID 23968587, 32406909]; GSTO1 [PMID 16930657, 32406909]; PNP [PMID 12928150, 19248796, 32406909]; SLCO1B1 [PMID 16479312, 32406909].
LINC01441 is affected by arsenite(3-) [PMID 32406909]; rotenone [PMID 29955902].
LINC01441 is in a complex with G3BP1.